Alternate Carbon Metabolism in Corynebacterium glutamicum ATCC 13032
Subsystem of iCW773R, a genome-scale metabolic model of Corynebacterium glutamicum ATCC 13032. It holds 51 reactions and 58 genes.
The model file names no subsystems; reactions are grouped by the subsystem or pathway that their identifiers have in BiGG, VMH, KEGG or MetaCyc, so a group may be only a fragment of its pathway.

1. N-Acetylneuraminate lyase, EC 4.1.3.3
   N-Acetylneuraminate → N-Acetyl-D-mannosamine + Pyruvate  (cytosol)
   Genes: CGL_RS13205 [Cgl2646]

2. methylisocitrate lyase, EC 4.1.3.30
   methylisocitrate ⇌ Pyruvate + Succinate  (cytosol)
   Genes: prpB [Cgl0695] or prpB [Cgl0658]

3. adenosine hydrolase, EC 3.2.2.8
   Adenosine + H2O → Adenine + D-Ribose  (cytosol)
   Genes: Cgl0102 or Cgl0761 or CGL_RS04600 [Cgl0918]

4. ribokinase, EC 2.7.1.15
   ATP + D-Ribose → ADP + H+ + alpha-D-Ribose 5-phosphate  (cytosol)
   Genes: rbsK1 [Cgl1366] or rbsK2 [Cgl2325]

5. alcohol dehydrogenase (glycerol), EC 1.1.1.1
   D-Glyceraldehyde + H+ + NADH ⇌ Glycerol + NAD+  (cytosol)
   Genes: fudC [Cgl0331] or cg1423 or Cgl2469

6. glycerol kinase, EC 2.7.1.30
   ATP + Glycerol → ADP + Glycerol 3-phosphate + H+  (cytosol)
   Genes: glpK [Cgl2890]

7. glycerol-3-phosphate dehydrogenase (NADP), EC 1.1.1.94
   Glycerol 3-phosphate + NADP+ ⇌ Dihydroxyacetone phosphate + H+ + NADPH  (cytosol)
   Genes: CGL_RS06570 [Cgl1320]

8. glycerol-3-phosphatase, EC 3.1.3.2, 3.1.3.21
   Glycerol 3-phosphate + H2O → Glycerol + Phosphate  (cytosol)
   Genes: CGL_RS07540 [Cgl1506]

9. Amylomaltase (maltotriose), EC 2.4.1.25
   Maltose + Maltotriose → D-Glucose + Maltotetraose  (cytosol)
   Genes: malQ [Cgl2297]

10. D-glucose O-acetyltransferase, EC 2.3.1.79
   Acetyl-CoA + D-Glucose ⇌ acglc-D + CoA  (cytosol)
   Genes: CGL_RS00755 [Cgl0143]

11. Amylomaltase (maltotetraose), EC 2.4.1.25
   Maltose + Maltotetraose → D-Glucose + Maltopentaose  (cytosol)
   Genes: malQ [Cgl2297]

12. Amylomaltase (maltopentaose), EC 2.4.1.25
   Maltose + Maltopentaose → D-Glucose + Maltohexaose  (cytosol)
   Genes: malQ [Cgl2297]

13. Amylomaltase (maltohexaose), EC 2.4.1.25
   Maltose + Maltohexaose → D-Glucose + Maltoheptaose  (cytosol)
   Genes: malQ [Cgl2297]

14. N-acetylmannosamine 6-phosphate epimerase, EC 5.1.3.9
   N-Acetyl-D-mannosamine 6-phosphate ⇌ N-Acetyl-D-glucosamine 6-phosphate  (cytosol)
   Genes: CGL_RS13215 [Cgl2648]

15. N-acetylglucosamine-6-phosphate deacetylase, EC 3.5.1.25
   N-Acetyl-D-glucosamine 6-phosphate + H2O → Acetate + D-Glucosamine 6-phosphate  (cytosol)
   Genes: Cgl2645

16. glucosamine-6-phosphate deaminase, EC 3.5.99.6
   D-Glucosamine 6-phosphate + H2O → D-Fructose 6-phosphate + Ammonium  (cytosol)
   Genes: nagB [Cgl2644]

17. mannose-6-phosphate isomerase, EC 5.3.1.8
   D-Mannose 6-phosphate ⇌ D-Fructose 6-phosphate  (cytosol)
   Genes: manA [Cgl0748]

18. mannitol-1-phosphate 5-dehydrogenase, EC 1.1.1.17
   D-Fructose 6-phosphate + H+ + NADH → D-Mannitol 1-phosphate + NAD+  (cytosol)
   Genes: CGL_RS00595 [Cgl0109]

19. L-arabinose isomerase, EC 5.3.1.4
   L-Arabinose ⇌ rbl-L  (cytosol)
   Genes: CGL_RS05100 [Cgl1023] or CGL_RS14975 [Cgl3006]

20. 2,3-dehydroadipyl-CoA hydratase, EC 4.2.1.17
   2,3-dehydroadipyl-CoA + H2O ⇌ (3S)-3-Hydroxyadipyl-CoA  (cytosol)
   Genes: CGL_RS04605 [Cgl0919]

21. Dihydroxyacetone phosphotransferase, EC 2.7.1.121
   Dihydroxyacetone + Phosphoenolpyruvate → Dihydroxyacetone phosphate + Pyruvate  (cytosol)
   Genes: meaB [Cgl1528]

22. dihydropteridine reductase (NADH), EC 1.5.1.34
   6,7-Dihydropteridine + 3 H+ + NADH → NAD+ + 5,6,7,8-tetrahydropteridine  (cytosol)
   Genes: CGL_RS14140 [Cgl2838] Closed in the default model.

23. deoxyribose-phosphate aldolase, EC 4.1.2.4
   2-Deoxy-D-ribose 5-phosphate → Acetaldehyde + Glyceraldehyde 3-phosphate  (cytosol)
   Genes: deoC [Cgl0383]

24. aldehyde dehydrogenase (acetaldehyde, NAD), EC 1.2.1.3
   Acetaldehyde + H2O + NAD+ → Acetate + 2 H+ + NADH  (cytosol)
   Genes: CGL_RS13310 [Cgl2668]

25. beta-fructofuranosidase, EC 3.2.1.26
   H2O + Sucrose 6-phosphate → D-Fructose + D-Glucose 6-phosphate  (cytosol)
   Genes: scrB [Cgl2643] or CGL_RS05570 [Cgl1116]

26. hexokinase (D-fructose:ATP), EC 2.7.1.4
   ATP + D-Fructose → ADP + D-Fructose 6-phosphate + H+  (cytosol)

27. xylose isomerase, EC 5.3.1.5
   D-Fructose → D-Glucose  (cytosol)
   Genes: CGL_RS00900 [Cgl0172]

28. phosphoglucomutase, EC 5.4.2.2
   D-Glucose 1-phosphate ⇌ D-Glucose 6-phosphate  (cytosol)
   Genes: pgm [Cgl2541]

29. alpha,alpha-trehalose-phosphate synthase (UDP-forming), EC 2.4.1.15
   D-Glucose 6-phosphate + UDPglucose → H+ + alpha,alpha'-Trehalose 6-phosphate + UDP  (cytosol)
   Genes: CGL_RS13100 [Cgl2624]

30. trehalose-phosphatase, EC 3.1.3.12
   H2O + alpha,alpha'-Trehalose 6-phosphate → Phosphate + Trehalose  (cytosol)
   Genes: otsB [Cgl2626]

31. fructose-1-phosphate kinase, EC 2.7.1.56
   ATP + D-Fructose 1-phosphate → ADP + D-Fructose 1,6-bisphosphate + H+  (cytosol)
   Genes: CGL_RS09630 [Cgl1935]

32. glucarate dehydratase, EC 4.2.1.40
   D-Glucarate → 5-Dehydro-4-deoxy-D-glucarate + H2O  (cytosol)
   Genes: qsuB [Cgl0422]

33. (S,S)-2,3-butanediol dehydrogenase, EC 1.1.1.6
   Dihydroxyacetone + H+ + NADH → Glycerol + NAD+  (cytosol)
   Genes: CGL_RS13335 [Cgl2674]

34. gluconokinase, EC 2.7.1.12
   ATP + D-Gluconate → 6-Phospho-D-gluconate + ADP + H+  (cytosol)
   Genes: CGL_RS12340 [Cgl2485] or CGL_RS14985 [Cgl3008]

35. glucuronate isomerase (D-glucuronate), EC 5.3.1.12
   D-Glucuronate ⇌ D-Fructuronate  (cytosol)
   Genes: uxaC [Cgl2484]

36. hydroxypyruvate isomerase, EC 5.3.1.22
   Hydroxypyruvate ⇌ 2-Hydroxy-3-oxopropanoate  (cytosol)
   Genes: CGL_RS10465 [Cgl2109] or CGL_RS12250 [Cgl2471]

37. Acetyl-CoA:hexanoate-CoA transferase, EC 2.8.3.8
   Acetyl-CoA + Hexanoate (n-C6:0) → Acetate + Hexanoyl-CoA (n-C6:0CoA)  (cytosol)
   Genes: Cgl2569 and CGL_RS11700 [Cgl2360]

38. maltose O-acetyltransferase, EC 2.3.1.79
   Acetyl-CoA + Maltose ⇌ Acetyl-maltose + CoA  (cytosol)
   Genes: CGL_RS00755 [Cgl0143]

39. Methylmalonyl-CoA mutase, EC 5.4.99.2
   Succinyl-CoA → (R)-Methylmalonyl-CoA  (cytosol)
   Genes: scpA [Cgl1529] and CGL_RS07670 [Cgl1530]

40. Phosphofructokinase, EC 2.7.1.11
   ATP + D-Tagatose 6-phosphate → ADP + H+ + D-Tagatose 1,6-biphosphate  (cytosol)
   Genes: Cgl1250

41. Phosphoglycolate phosphatase, EC 3.1.3.18
   2-Phosphoglycolate + H2O → Glycolate + Phosphate  (cytosol)
   Genes: CGL_RS11095 [Cgl2239] or Cgl1462

42. phosphomannomutase, EC 5.4.2.8
   D-Mannose 1-phosphate ⇌ D-Mannose 6-phosphate  (cytosol)
   Genes: Cgl0687 or CGL_RS03715 [Cgl0746]

43. UDP-N-acetyl-D-glucosamine pyrophosphohydrolase, EC 3.6.1.45
   H2O + UDP-N-acetyl-D-glucosamine → N-Acetyl-D-glucosamine 1-phosphate + 2 H+ + UMP  (cytosol)

44. UDPglucose 4-epimerase, EC 5.1.3.2
   UDPglucose ⇌ UDPgalactose  (cytosol)
   Genes: galE [Cgl1921]

45. UDPgalactose pyrophosphohydrolase, EC 3.6.1.45
   H2O + UDPgalactose → alpha-D-Galactose 1-phosphate + 2 H+ + UMP  (cytosol)

46. UDPglucose pyrophosphohydrolase, EC 3.6.1.45
   H2O + UDPglucose → D-Glucose 1-phosphate + 2 H+ + UMP  (cytosol)
   Genes: Cgl0276 or CGL_RS14540 [Cgl2922]

47. UDP-D-glucuronate pyrophosphohydrolase, EC 3.6.1.45
   H2O + UDP-D-glucuronate → D-Glucuronate 1-phosphate + 2 H+ + UMP  (cytosol)

48. xylose isomerase, EC 5.3.1.5
   D-Xylose ⇌ D-Xylulose  (cytosol)
   Genes: CGL_RS00900 [Cgl0172]

49. xylulokinase, EC 2.7.1.17
   ATP + D-Xylulose → ADP + H+ + D-Xylulose 5-phosphate  (cytosol)
   Genes: Cgl0112

50. galactokinase, EC 2.7.1.6
   ATP + D-Galactose → ADP + alpha-D-Galactose 1-phosphate + H+  (cytosol)
   Genes: CGL_RS11065 [Cgl2233]

51. 2-methylcitrate dehydratase, EC 4.2.1.79
   2-Methylcitrate ⇌ cis-2-Methylaconitate + H2O  (cytosol)
   Genes: Cgl0657 or prpD [Cgl0694] or CGL_RS12610 [Cgl2538]

Genes: CGL_RS13205, Cgl0102, Cgl0761, CGL_RS04600, Cgl2645, fudC, cg1423, Cgl2469, CGL_RS13310, malQ, CGL_RS13215, CGL_RS05100, CGL_RS14975, CGL_RS04605, meaB, CGL_RS14140, deoC, scrB, CGL_RS05570, CGL_RS09630, CGL_RS06570, CGL_RS07540, nagB, CGL_RS00755, qsuB, CGL_RS13335, glpK, CGL_RS12340, CGL_RS14985, uxaC, CGL_RS10465, CGL_RS12250, Cgl2569, CGL_RS11700, manA, prpB, scpA, CGL_RS07670, Cgl1250, CGL_RS11095, Cgl1462, pgm, Cgl0687, CGL_RS03715, rbsK1, rbsK2, otsB, CGL_RS13100, galE, Cgl0276, CGL_RS14540, CGL_RS00900, Cgl0112, CGL_RS11065, CGL_RS00595, Cgl0657, prpD, CGL_RS12610